# Calcium-binding mitochondrial carrier protein SCaMC-1 (gene SLC25A24, UniProt Q6NUK1, HMDBP07992, locus 1p13.3); also called Mitochondrial ATP-Mg/Pi carrier protein 1, Mitochondrial Ca(2+)-dependent solute carrier protein 1, Small calcium-binding mitochondrial carrier protein 1, Solute carrier family 25 member 24

Organism: Homo sapiens
Location: Mitochondrion inner membrane; Multi-pass membrane protein
General function: Involved in calcium ion binding
Specific function: Calcium-dependent mitochondrial solute carrier. Mitochondrial solute carriers shuttle metabolites, nucleotides, and cofactors through the mitochondrial inner membrane. May act as a ATP-Mg/Pi exchanger that mediates the transport of Mg-ATP in exchange for phosphate, catalyzing the net uptake or efflux of adenine nucleotides into or from the mitochondria.
Domains: Mito_carr (PF00153)

## Associated metabolites
Calcium

## Gene Ontology
Biological process: transmembrane transport
Cellular component: mitochondrial inner membrane; integral to membrane
Component: organelle membrane; mitochondrial inner membrane; organelle inner membrane; membrane; cell part
Function: cation binding; metal ion binding; binding; ion binding; calcium ion binding
Molecular function: calcium ion binding
Process: transport; establishment of localization; transmembrane transport

## References
PMID 14702039, PMID 15489334, PMID 16710414, PMID 19608861, PMID 15054102, PMID 15123600